MNXR162687: SMPD3pfg 18 1 16 0

Reaction: N-(hexadecanoyl)-sphing-4-enine (MNXM1092732) + phosphocholine (MNXM229) = N-(hexadecanoyl)-sphing-4-enine-1-phosphocholine (MNXM1094128) + H2O (WATER)
Not balanced or not checked.
Compounds:
- N-(hexadecanoyl)-sphing-4-enine (MNXM1092732; biggM:crm_pf_18_1_16_0)
- phosphocholine (MNXM229; chebi:295975), C5H13NO4P, charge -1, SMILES C[N+](C)(C)CCOP(=O)([O-])[O-]
- N-(hexadecanoyl)-sphing-4-enine-1-phosphocholine (MNXM1094128; biggM:sphymyln_pf_18_1_16_0)
- H2O (WATER; mnx:WATER), H2O, charge 0, SMILES [H]O[H]

The same reaction in each source database:
- BiGG SMPD3pfg_18_1_16_0 (SMPD3pfg 18 1 16 0): H+ + Choline phosphate C5H13NO4P + N-(hexadecanoyl)-sphing-4-enine = H2O H2O + N-(hexadecanoyl)-sphing-4-enine-1-phosphocholine
